A compound

[Properties]
- Formula: C16H10O5
- Exact mass: 282.0528
- Mol weight: 282.25

[Reactions]
- Calycosin + [Reduced NADPH---hemoprotein reductase] + Oxygen <=> this compound + [Oxidized NADPH---hemoprotein reductase] + 2 H2O (R07745, EC 1.14.19.63)
- this compound + [Reduced NADPH---hemoprotein reductase] + Oxygen <=> 2',7-Dihydroxy-4',5'-methylenedioxyisoflavone + [Oxidized NADPH---hemoprotein reductase] + H2O (R07746, EC 1.14.14.90)

[Pathways]
- Isoflavonoid biosynthesis (map00943)
- Biosynthesis of secondary metabolites (map01110)

[Classification]
- Lipids > PK  Polyketides > PK12 Flavonoids > PK1205 Isoflavonoids
- Phytochemical compounds > Flavonoids > Isoflavonoids > Isoflavones

The compound described above: Pseudobaptigenin
KEGG compound C10522

[Cross-references]
- CAS: 90-29-9
- PubChem: 12705
- ChEBI: 8602
- LIPIDMAPS: LMPK12050053
- KNApSAcK: C00002565
- J-GLOBAL: J10.602J
